SynGO synapse annotation of Eef2k
GO-CAM causal activity model. Organism: Rattus norvegicus.
Rationale: Eef2k is enriched in the PSD fraction. - " eEF2/CaMKIII was highly concentrated in the PSD fraction, while PDK was not detected in the PSD fraction but in the dendritic lipid raft and SPM fraction. ". Experimental description: "Synaptic plasma membrane (SPM), postsynaptic density (PSD) and dendritic lipid raft fractions were prepared from the forebrains of Wistar rats (6 weeks old, male)..." p. 169
Gene products: Eef2k

Annotated activities:
1. activity of Eef2k [PMID 12711090]
   occurs in: postsynaptic density (part of glutamatergic synapse (part of forebrain)) [PMID 12711090]